Reaction: dTDP-L-mycarose + Demethyllactenocin <-> dTDP + Demethylmacrocin (SABIO-RK)
Pathways: Biosynthesis of 12-, 14- and 16-membered macrolides; Biosynthesis of secondary metabolites; Metabolic pathways
KEGG Reaction: R06452